MNXR116833: RXN-11288.c

Reaction: diphosphate (MNXM11) + (4S)-limonene (MNXM1372148) = neryl diphosphate (MNXM1580)
Mass and charge balanced.
Compounds:
- diphosphate (MNXM11; chebi:33019), HO7P2, charge -3, SMILES [H]OP(=O)([O-])OP(=O)([O-])[O-]
- (4S)-limonene (MNXM1372148; chebi:15383), C10H16, charge 0, SMILES C=C(C)[C@@H]1CC=C(C)CC1
- neryl diphosphate (MNXM1580; chebi:57665), C10H17O7P2, charge -3, SMILES CC(C)=CCC/C(C)=C\COP(=O)([O-])OP(=O)([O-])[O-]

The same reaction in each source database:
- MetaCyc RXN-11288: neryl diphosphate => (4S)-limonene + diphosphate
- ModelSEED rxn21610 (RXN-11288.c): Neryl diphosphate = PPi + H+ + Limonene
